Pathway: L-valine biosynthesis
Organism: Chlorobaculum tepidum (strain ATCC 49652 / DSM 12025 / NBRC 103806 / TLS) (Chlorobium tepidum)

Class: Amino-acid biosynthesis

Sub-pathway: L-valine from pyruvate
Step 2 of 4: Ketol-acid reductoisomerase (NADP(+)), gene ilvC (CT0616), UniProt Q8KER7, EC 1.1.1.86
  (2R)-2,3-dihydroxy-3-methylbutanoate + NADP(+) = (2S)-2-acetolactate + NADPH + H(+) [RHEA:22068]
  (2R,3R)-2,3-dihydroxy-3-methylpentanoate + NADP(+) = (S)-2-ethyl-2-hydroxy-3-oxobutanoate + NADPH + H(+) [RHEA:13493]
  Cofactors: Mg(2+)
  Function: Involved in the biosynthesis of branched-chain amino acids (BCAA). Catalyzes an alkyl-migration followed by a ketol-acid reduction of (S)-2-acetolactate (S2AL) to yield (R)-2,3-dihydroxy-isovalerate. In the isomerase reaction, S2AL is rearranged via a Mg-dependent methyl migration to produce 3-hydroxy-3-methyl-2-ketobutyrate (HMKB). In the reductase reaction, this 2-ketoacid undergoes a metal-dependent reduction by NADPH to yield (R)-2,3-dihydroxy-isovalerate.
  Evidence for the pathway: by sequence model
Step 3 of 4: Dihydroxy-acid dehydratase, gene ilvD (CT0619), UniProt Q8KER4, EC 4.2.1.9
  (2R)-2,3-dihydroxy-3-methylbutanoate => 3-methyl-2-oxobutanoate + H2O [RHEA:24809]
  (2R,3R)-2,3-dihydroxy-3-methylpentanoate => (S)-3-methyl-2-oxopentanoate + H2O [RHEA:27694]
  Cofactors: [2Fe-2S] cluster, Mg(2+)
  Evidence for the pathway: by sequence model
